CFTR
Type: protein
Organism: Homo sapiens
Identifier: P13569
Protein name: Cystic fibrosis transmembrane conductance regulator

Curated causal relations that act on it:
PP1 (protein family: PPP1CC, PPP1CA, PPP1CB) up-regulates the activity of CFTR by dephosphorylation.
  Evidence (PMID 21317537; Mus musculus, pancreas): WNK kinases acted as scaffolds to recruit SPAK, which phosphorylated CFTR and NBCe1-B, reducing their cell surface expression. IRBIT opposed the effects of WNKs and SPAK by recruiting PP1 to the complex to dephosphorylate CFTR and NBCe1-B, restoring their cell surface expression,

CSNK2A1 (Casein kinase II subunit alpha) up-regulates CFTR by phosphorylation at Ser422 (NNNNRKTsNGDDSLF).
  Evidence (PMID 21930781; Homo sapiens): Cftr possesses two ck2 phosphorylation sites (s422 and t1471)this is consistent with an important role for s422 phosphorylation in increasing cftr activity.

PRKACA (cAMP-dependent protein kinase catalytic subunit alpha) up-regulates CFTR by phosphorylation at Ser795 (TASTRKVsLAPQANL), Ser660 (FSAERRNsILTETLH), Ser813 (DIYSRRLsQETGLEI).
  Evidence (PMID 1716180; Homo sapiens): Cftr, the protein associated with cystic fibrosis, is phosphorylated on serine residues in response to camp agonists. Serines 660, 737, 795, and 813 were identified as in vivo targets for phosphorylation by protein kinase a.mutagenesis of all four sites abolished the response.

PRKACA (cAMP-dependent protein kinase catalytic subunit alpha) up-regulates the activity of CFTR by phosphorylation at Ser700 (FGEKRKNsILNPINS), Ser660 (FSAERRNsILTETLH), Ser813 (DIYSRRLsQETGLEI).
  Evidence (PMID 1377674; in vitro): CFTR is phosphorylated directly by PKA and PKC in vivo. phosphorylation by PKA is necessary to allow ATP hydrolysis by CFTR and that ATP hydrolysis is necessary for channel opening. CF-2 was phosphorylated by PKA in vitro on serines 660,700, 737, 813 and most likely on both serines 768 and 795.

PRKCA (Protein kinase C alpha type) up-regulates the activity of CFTR by phosphorylation at Ser686 (WTETKKQsFKQTGEF), Ser790 (IHRKTTAsTRKVSLA).
  Evidence (PMID 1377674; in vitro): Direct amino acid sequencing and peptide mapping of CF-2 revealed that serines 660, 700, 737, and 813 as well as serine 768, serine 795, or both were phosphorylated by PKA and PKG, and serines 686 and 790 were phosphorylated by PKC.

PRKG1 (cGMP-dependent protein kinase 1) up-regulates CFTR by phosphorylation at Ser660 (FSAERRNsILTETLH), Ser795 (TASTRKVsLAPQANL), Ser813 (DIYSRRLsQETGLEI).
  Evidence (PMID 10581361; Homo sapiens): Direct amino acid sequencing and peptide mapping of cf-2 revealed that serines 660, 700, 737, and 813 as well as serine 768, serine 795, or both were phosphorylated by pka and pkgcftr possesses a large cluster of strict dibasic consensus sites for phosphorylation by protein kinase a (pka) in the r-domain and an obligatory dependence on phosphorylation is a hallmark of cftr cl(-) channel function
  Evidence (PMID 1377674; Homo sapiens): Direct amino acid sequencing and peptide mapping of cf-2 revealed that serines 660, 700, 737, and 813 as well as serine 768, serine 795, or both were phosphorylated by pka and pkgcftr possesses a large cluster of strict dibasic consensus sites for phosphorylation by protein kinase a (pka) in the r-domain and an obligatory dependence on phosphorylation is a hallmark of cftr cl(-) channel function

PRKG1 (cGMP-dependent protein kinase 1) up-regulates the activity of CFTR by phosphorylation at Ser700 (FGEKRKNsILNPINS).
  Evidence (PMID 1377674; in vitro): Direct amino acid sequencing and peptide mapping of CF-2 revealed that serines 660, 700, 737, and 813 as well as serine 768, serine 795, or both were phosphorylated by PKA and PKG, and serines 686 and 790 were phosphorylated by PKC.

FOXI1 (Forkhead box protein I1) increases the expression of CFTR by transcriptional regulation (indirect).
  Evidence (PMID 20972246; Homo sapiens): Results of transiently transfected vas deferens cells with either the -33G wild-type or the -33A variant CFTR directed luciferase reporter gene confirmed that the -33A variant, which alters the FOXI1 (Forkhead box I1) binding, significantly decreases the CFTR promoter activity.

GOPC (Golgi-associated PDZ and coiled-coil motif-containing protein) down-regulates CFTR by binding.
  Evidence (PMID 11707463; Homo sapiens): Cal binds to cftr / cal affects insertion of cftr to the plasma membrane as well as its half-life in the plasma membrane.

HSPA8 (Heat shock cognate 71 kDa protein) down-regulates the quantity of CFTR by binding.
  Evidence (PMID 21148293; Homo sapiens, HEK-293 cell): JB12 cooperates with cytosolic Hsc70 and the ubiquitin ligase RMA1 to target CFTR and CFTRΔF508 for degradation. JB12 drives Hsc70 to associate with CFTR and the RMA1 E3 complex

glyburide (chemical) down-regulates the activity of CFTR by chemical inhibition.
  Evidence (PMID 1281220; Mus musculus, NIH-3T3 cell): The sulfonylureas, tolbutamide and glibenclamide, inhibited whole-cell CFTR Cl- currents at half-maximal concentrations of approximately 150 and 20 microM, respectively.

ivacaftor (chemical) down-regulates CFTR by chemical inhibition.
  Evidence (Other; Homo sapiens; Selleck;potentiator)

tolbutamide (chemical) down-regulates the activity of CFTR by chemical inhibition.
  Evidence (PMID 1281220; Mus musculus): The sulfonylureas, tolbutamide and glibenclamide, inhibited whole-cell CFTR Cl- currents at half-maximal concentrations of approximately 150 and 20 microM, respectively.

AMPK (complex: PRKAB2, PRKAG1, PRKAA2, PRKAA1, PRKAG3, PRKAG2, PRKAB1) down-regulates the activity of CFTR by phosphorylation at Ser737 (EPLERRLsLVPDSEQ), Ser768 (LQARRRQsVLNLMTH).
  Evidence (PMID 19095655; Homo sapiens): AMPK phosphorylates CFTR in vitro at two essential serines (Ser737and Ser768) in the R domain, formerly identified as "inhibitory" PKA sites. Interestingly two of these sites, namely Ser737 and Ser768, have been identified as "inhibitory" R domain sites, i.e. when mutated to alanines they augment the open probability of CFTR relative to wild type Our present results suggest that it might be AMPK rather than PKA that is phosphorylating Ser737 and Ser768 under baseline conditions

CSNK2A1 (Casein kinase II subunit alpha) down-regulates CFTR by phosphorylation at Thr1471 (IAALKEEtEEEVQDT), Ser511 (ENIIFGVsYDEYRYR).
  Evidence (PMID 21930781; Homo sapiens): Cftr possesses two ck2 phosphorylation sites (s422 and t1471) the t1471 residue, previously described as a site for cftr phosphorylation by ck2 (25), seems to be critical for cftr turnover and processing.
  Evidence (PMID 21930781; Homo sapiens): Serine 511 has been previously implicated in the regulation of cftr by ck2, as the mutant s511d was found to be insensitive to tbb in xenopus oocytes but to have no major impact on the single-channel behavior of cftr

LMTK2 (Serine/threonine-protein kinase LMTK2) down-regulates the activity of CFTR by phosphorylation at Ser737 (EPLERRLsLVPDSEQ).
  Evidence (PMID 24727471; Homo sapiens): The present study discovered that in human airway epithelial cells CFTR endocytosis is regulated by the LMTK2-mediated phosphorylation of CFTR-Ser737 that decreases the cell surface density of CFTR Cl− channels and inhibits CFTR-mediated Cl− secretion. Together, the above results demonstrate that the LMTK2 phosphorylation of CFTR-Ser737 facilitates CFTR endocytosis and reduces the plasma membrane abundance of CFTR in human airway epithelial cells.

PRKAA1 (5'-AMP-activated protein kinase catalytic subunit alpha-1) down-regulates the activity of CFTR by phosphorylation at Ser737 (EPLERRLsLVPDSEQ), Ser768 (LQARRRQsVLNLMTH).
  Evidence (PMID 19095655; Homo sapiens): AMPK phosphorylates CFTR in vitro at two essential serines (Ser737and Ser768) in the R domain, formerly identified as "inhibitory" PKA sites. Interestingly two of these sites, namely Ser737 and Ser768, have been identified as "inhibitory" R domain sites, i.e. when mutated to alanines they augment the open probability of CFTR relative to wild type Our present results suggest that it might be AMPK rather than PKA that is phosphorylating Ser737 and Ser768 under baseline conditions

PRKACA (cAMP-dependent protein kinase catalytic subunit alpha) down-regulates the activity of CFTR by phosphorylation at Ser737 (EPLERRLsLVPDSEQ), Ser768 (EPLERRLsLVPDSEQ).
  Evidence (PMID 19095655; Homo sapiens): AMPK phosphorylates CFTR in vitro at two essential serines (Ser737and Ser768) in the R domain, formerly identified as "inhibitory" PKA sites.

STK39 (STE20/SPS1-related proline-alanine-rich protein kinase) down-regulates the activity of CFTR by phosphorylation.
  Evidence (PMID 21317537; Homo sapiens, HEK-293 cell): SPAK phosphorylates the transporters to reduce their surface expression and thus their activity and consequently inhibits ductal secretion to stabilize the resting state. PP1 reverses the effect of SPAK. Molecular analysis revealed that the WNK kinases acted as scaffolds to recruit SPAK, which phosphorylated CFTR and NBCe1-B, reducing their cell surface expression.
  Evidence (PMID 21317537; Mus musculus, pancreas): WNK kinases acted as scaffolds to recruit SPAK, which phosphorylated CFTR and NBCe1-B, reducing their cell surface expression. IRBIT opposed the effects of WNKs and SPAK by recruiting PP1 to the complex to dephosphorylate CFTR and NBCe1-B, restoring their cell surface expression,

STUB1 (E3 ubiquitin-protein ligase CHIP) destabilizes CFTR by polyubiquitination.
  Evidence (PMID 11146634; Homo sapiens, HEK-293 cell): Here we show that CHIP functions with Hsc70 to sense the folded state of CFTR and targets aberrant forms for proteasomal degradation by promoting their ubiquitination.

MARCHF2 (E3 ubiquitin-protein ligase MARCHF2) destabilizes CFTR by ubiquitination.
  Evidence (PMID 23818989; Homo sapiens): A catalytically dead MARCH2 RING mutant was unable to promote CFTR degradation. In vivo ubiquitination assays demonstrated the ubiquitination of CFTR by MARCH2, and overexpression of MARCH2, like that of CAL and STX6, led to a dose dependent degradation of mature CFTR that was blocked by bafilomycin A1 treatment.

RNF5 (E3 ubiquitin-protein ligase RNF5) destabilizes CFTR by ubiquitination.
  Evidence (PMID 21148293; Homo sapiens, HEK-293 cell): JB12 cooperates with cytosolic Hsc70 and the ubiquitin ligase RMA1 to target CFTR and CFTRΔF508 for degradation.

STUB1 (E3 ubiquitin-protein ligase CHIP) destabilizes CFTR by ubiquitination.
  Evidence (PMID 25879443; Homo sapiens): Our results indicate that the post-endocytic ubiquitination of CFTR by CHIP is a critical step in the peripheral quality control of cell surface DeltaF508 CFTR.